Type: synthetic organic, approved drug

Targets:
ABL proto-oncogene 1, non-receptor tyrosine kinase [ABL1] (inhibitor, inhibition; pIC50 8.9; human; PMID 20703259)
KIT proto-oncogene, receptor tyrosine kinase [KIT] (inhibitor, inhibition; pIC50 6.2; human; PMID 20703259)
platelet derived growth factor receptor beta [PDGFRB] (inhibitor, inhibition; pIC50 6.5; human; PMID 20703259)

Ligand: flumbatinib